Ortholog: KRAB and SCAN domains-containing zinc finger protein
KEGG ortholog K09229
Symbol: ZKSCAN

## Functional classification
  KEGG Orthology (KO) > Brite Hierarchies > Protein families: genetic information processing > Transcription factors
  Transcription factors > Eukaryotic type > Zinc finger > Cys2His2 others

## Genes in model organisms
  Homo sapiens (human): ZNF263, ZNF197, ZNF660-ZNF197, ZNF483, ZSCAN25, ZIM2, ZKSCAN5, ZNF500, ZNF852, ZKSCAN2, ZNF445, ZKSCAN4, ZNF446, ZKSCAN7, ZNF287, ZNF18, ZKSCAN1, ZNF75D, ZNF75A, ZKSCAN8, ZNF202, ZNF213, ZNF215, ZKSCAN3, ZNF394, ZNF496
  Mus musculus (house mouse): Zkscan16, Zfp287, Zkscan2, Zkscan5, Zfp445, Zkscan17, Zfp446, Zkscan7, Zfp213, Zkscan6, Zkscan4, Zscan25, Zkscan14, Zkscan3, Zfp263, Zkscan1, Zfp202, Zkscan8
  Rattus norvegicus (rat): Zfp446, 134478820, Zfp483, Zfp394, Zfp263, Zfp213, Zfp496, Zkscan4, Zfp445, Zfp287, Zfp18, Zkscan5, Zkscan8, Zkscan3, Zkscan7, Zscan25, Zkscan2, Zkscan1, Zfp202, Zfp75d

## References
  Huntley S et al. A comprehensive catalog of human KRAB-associated zinc finger genes: insights into the evolutionary history of a large family of transcriptional repressors. Genome Res 16:669-77 (2006) doi:10.1101/gr.4842106
  Thiesen HJ. Multiple genes encoding zinc finger domains are expressed in human T cells. New Biol 2:363-74 (1990) PMID:2288909
